EC 2.6.1.1: aspartate transaminase (BRENDA) (part 5 of 8)

Protein in Bacillus subtilis: aspB3 (Q939C9) [Wu 2011]
Substrates and products in Bacillus subtilis: L-aspartate + 2-oxoglutarate -> oxaloacetate + L-glutamate (relative activity L-aspartate: 100%) [Wu 2011]; L-aspartate + oxaloacetate -> ? (relative activity compared to 2-oxoglutarate: 81.5%) [Wu 2011]; L-glutamate + 2-oxoglutarate -> 2-oxoglutarate + L-glutamate (relative activity compared to L-aspartate: 46.7%) [Wu 2011]; L-phenylalanine + 2-oxoglutarate -> 2-oxo-3-phenylpropionic acid + L-glutamate (relative activity compared to L-aspartate: 0.3%) [Wu 2011]; L-tryptophan + 2-oxoglutarate -> 3-indole-2-oxopropionic acid + L-glutamate (relative activity compared to L-aspartate: 1.7%) [Wu 2011]; L-tyrosine + 2-oxoglutarate -> 3-(4-hydroxyphenyl)-2-oxopropionic acid + L-glutamate (relative activity compared to L-aspartate: 0.4) [Wu 2011]
Cofactors in Bacillus subtilis: pyridoxal 5'-phosphate [Wu 2011]
Metals and ions in Bacillus subtilis: CaCl2 (1 mM relative activity: 115.5%) [Wu 2011]; CoCl2 (1 mM relative activity: 122.1%) [Wu 2011]; CuSO4 (1 mM relative activity: 84.3%) [Wu 2011]; EDTA (1 mM relative activity: 106.4%) [Wu 2011]; MgCl2 (1 mM relative activity: 96.9%) [Wu 2011]; MnSO4 (1 mM relative activity: 90.1%) [Wu 2011]; ZnSO4 (1 mM relative activity: 99.7%) [Wu 2011]
KM in Bacillus subtilis: 0.3 mM for 2-oxoglutarate (pH 8.0, 45°C) [Wu 2011]; 0.6 mM for oxaloacetate (pH 8.0, 45°C) [Wu 2011]; 6.7 mM for L-aspartate (pH 8.0, 45°C) [Wu 2011]; 8 mM for L-glutamate (pH 8.0, 45°C) [Wu 2011]
kcat in Bacillus subtilis: 14 s-1 for L-glutamate (pH 8.0, 45°C) [Wu 2011]; 22 s-1 for oxaloacetate (pH 8.0, 45°C) [Wu 2011]; 27 s-1 for 2-oxoglutarate (pH 8.0, 45°C) [Wu 2011]; 30 s-1 for L-aspartate (pH 8.0, 45°C) [Wu 2011]
kcat/KM in Bacillus subtilis: 1.75 mM-1 s-1 for L-glutamate (pH 8.0, 45°C) [Wu 2011]; 4.5 mM-1 s-1 for L-aspartate (pH 8.0, 45°C) [Wu 2011]; 36.67 mM-1 s-1 for oxaloacetate (pH 8.0, 45°C) [Wu 2011]; 84.38 mM-1 s-1 for 2-oxoglutarate (pH 8.0, 45°C) [Wu 2011]
Variants in Bacillus subtilis: D232N (mutant shows no activity) [Wu 2011]; K270H (mutant shows no activity) [Wu 2011]; R403Y (mutant shows no activity) [Wu 2011]
Subunits in Bacillus subtilis: monomer [Wu 2011]
Molecular weight in Bacillus subtilis: 49100 Da (calculated from cDNA) [Wu 2011]; 55000 Da (SDS-PAGE) [Wu 2011]
pH optimum in Bacillus subtilis: 8 [Wu 2011]
pH range in Bacillus subtilis: 7-9 (relatively high activity in alkaline range) [Wu 2011]
Temperature optimum in Bacillus subtilis: 45 °C [Wu 2011]
Thermal stability in Bacillus subtilis: 50 °C (enzyme stable up to 50°C) [Wu 2011]
Cloning in Bacillus subtilis: expressed in Escherichia coli as a His-tagged fusion protein [Wu 2011]
Names used in Bacillus subtilis: aatB3 [Wu 2011]

Protein in Thermus thermophilus: studied in [Okamoto 1996]; aspC (Q56232) [Nobe 1998]; HB8 [Ktasura 2004]
Reaction and mechanism in Thermus thermophilus: L-aspartate + 2-oxoglutarate = oxaloacetate + L-glutamate (bi bi ping pong reaction kinetic) [Okamoto 1996]; L-aspartate + 2-oxoglutarate = oxaloacetate + L-glutamate (active site structure, substrate recognition mechanism) [Nobe 1998]
Natural substrates and products in Thermus thermophilus: L-aspartate + 2-oxoglutarate -> oxaloacetate + L-glutamate [Okamoto 1996, Nobe 1998]
Substrates and products in Thermus thermophilus: L-aspartate + 2-oxoglutarate <=> oxaloacetate + L-glutamate [Okamoto 1996]; L-alanine + 2-oxoglutarate <=> pyruvate + L-glutamate [Nobe 1998]; L-aspartate + 2-oxoglutarate <=> oxaloacetate + L-glutamate (enzyme can also act on neutral amino acid substrates due to a substrate-binding pocket with a more flexible conformation, Lys109 is the major determinant for the acidic substrate specificity) [Nobe 1998]; L-aspartate + 2-oxoglutarate -> oxaloacetate + L-glutamate [Ktasura 2004]; L-glutamate + 2-oxoglutarate -> 2-oxoglutarate + L-glutamate [Ktasura 2004]
Cofactors in Thermus thermophilus: pyridoxal 5'-phosphate (a pyridoxal 5'-phosphate protein) [Okamoto 1996]; pyridoxal 5'-phosphate (enzyme-bound) [Okamoto 1996]
Inhibitors (-) in Thermus thermophilus: 2-methyl-DL-aspartate (binds to the pyridoxal 5'-phosphate form of the enzyme, formation of an external aldimine complex) [Nobe 1998]; Maleate (binds noncovalently to the pyridoxal 5'-phosphate form of the enzyme) [Nobe 1998]
KM in Thermus thermophilus: kinetics [Okamoto 1996, Nobe 1998]; recombinant enzyme [Okamoto 1996]; wild-type and mutants [Nobe 1998]; 1.7 mM for L-aspartate (wild-type, pH 8.0, 25°C) [Nobe 1998]; 2.4 mM for 2-oxoglutarate (wild-type, pH 8.0, 25°C) [Nobe 1998]
kcat in Thermus thermophilus: 120 s-1 for 2-oxoglutarate (wild-type, pH 8.0, 25°C) [Nobe 1998]; 120 s-1 for L-aspartate (wild-type, pH 8.0, 25°C) [Nobe 1998]
Specific activity in Thermus thermophilus: 112.1 µmol/min/mg (purified recombinant enzyme) [Okamoto 1996]
Variants in Thermus thermophilus: K109S (site-directed mutagenesis, loss of activity towards acidic substrates, increased activity towards the neutral substrate alanine, increase in pKa value) [Nobe 1998]; K109V (site-directed mutagenesis, loss of activity towards acidic substrates, increased activity towards the neutral substrate alanine) [Nobe 1998]
pH optimum in Thermus thermophilus: 8 (assay at) [Okamoto 1996]
Temperature optimum in Thermus thermophilus: 25 °C (assay at) [Okamoto 1996]
Thermal stability in Thermus thermophilus: high thermostability, extra prolyl residues, located at the surface of the protein, are involved [Okamoto 1996]; thermal denaturation is irreversible [Okamoto 1996]; 75 °C (stable up to) [Okamoto 1996]
Crystal structure in Thermus thermophilus: native and selenomethionine-substituted TT0402 proteins are crystallized in hanging drops at 4°C [Ktasura 2004]
Cloning in Thermus thermophilus: cloning, DNA and amino acid sequence determination and analysis, overexpression in Escherichia coli AB1157 [Okamoto 1996]; gene aspC, expression of wild-type and K109 mutants in Escherichia coli BL21(DE3) [Nobe 1998]; expression in Escherichia coli [Ktasura 2004]
Purification in Thermus thermophilus: recombinant from overproducing Escherichia coli AB1157 cells, 66fold [Okamoto 1996]
Names used in Thermus thermophilus: AspAT [Okamoto 1996, Nobe 1998]; aspartate aminotransferases are divided into 2 subgroups: subgroup Ia, inclusive the enzyme of Escherichia coli, posses Arg292 for substrate binding and show a specificity for acidic substrates only, subgroup Ib, inclusive the enzyme of Thermus thermophilus, can utilize acidic as well as neutral substrates [Nobe 1998]; protein TT0402 [Ktasura 2004]

Protein in Ovis aries: cytosolic and mitochondrial isozymes [Orlacchio 1979]; cytosolic isozyme [Campos-Cavieres 1973]
Natural substrates and products in Ovis aries: L-aspartate + 2-oxoglutarate -> oxaloacetate + L-glutamate [Orlacchio 1979, Campos-Cavieres 1973]
Cofactors in Ovis aries: pyridoxal 5'-phosphate (a pyridoxal 5'-phosphate protein) [Orlacchio 1979, Campos-Cavieres 1973]; pyridoxal 5'-phosphate (2.1mol per mol of enzyme) [Campos-Cavieres 1973]; pyridoxal 5'-phosphate (2.1 mol of pyridoxal phosphate per mol of enzyme) [Campos-Cavieres 1973]
Inhibitors (-) in Ovis aries: 2-oxoglutarate (cytoplasmic enzyme inhibited above 0.25 mM, mitochondrial enzyme not) [Orlacchio 1979]; phosphate (inhibition of cofactor binding to the apoenzyme, cytosolic and mitochondrial isozymes) [Orlacchio 1979]; potassium phosphate [Orlacchio 1979]
Ki in Ovis aries: 0.0195 mM for phosphate (mitochondrial isozyme, pH 7.4, 37°C) [Orlacchio 1979]; 0.032 mM for phosphate (cytosolic isozyme, pH 7.4, 37°C) [Orlacchio 1979]
KM in Ovis aries: kinetics [Orlacchio 1979]; 0.093 mM for 2-oxoglutarate (cytosolic isozyme, pH 7.4, 25°C) [Orlacchio 1979]; 0.098 mM for 2-oxoglutarate (mitochondrial isozyme, pH 7.4, 25°C) [Orlacchio 1979]; 0.4 mM for L-aspartate (mitochondrial isozyme, pH 7.4, 25°C) [Orlacchio 1979]; 3 mM for L-aspartate (cytosolic isozyme, pH 7.4, 25°C) [Orlacchio 1979]
kcat in Ovis aries: 322 s-1 for 2-oxoglutarate (pH 7.4, 25°C) [Campos-Cavieres 1973]; 322 s-1 for L-aspartate (pH 7.4, 25°C) [Campos-Cavieres 1973]
Specific activity in Ovis aries: 151.5 µmol/min/mg (mitochondrial isozyme) [Orlacchio 1979]; 217 µmol/min/mg (purified enzyme) [Campos-Cavieres 1973]
Localisation in Ovis aries: cytosol [Orlacchio 1979]; mitochondrion [Orlacchio 1979]; cytosol (multiple catalytically active forms of the cytosolic enzyme) [Campos-Cavieres 1973]
Source tissue in Ovis aries: liver [Orlacchio 1979, Campos-Cavieres 1973]
Molecular weight in Ovis aries: 87100 Da (sedimentation equilibrium analysis) [Orlacchio 1979]; 86000 Da (cytosolic isozyme, gel filtration) [Campos-Cavieres 1973]; 88900 Da (cytosolic isozyme, sedimentation equilibrium) [Campos-Cavieres 1973]
pH optimum in Ovis aries: 6.5-8.5 [Orlacchio 1979]; 7.6 [Campos-Cavieres 1973]
Temperature optimum in Ovis aries: 25 °C [Campos-Cavieres 1973]
pI in Ovis aries: multiple forms/pIs of cytosolic isozyme [Campos-Cavieres 1973]
Storage in Ovis aries: -20°C, protein concentration up to 2 mg/ml, 30-40% loss of activity per month [Campos-Cavieres 1973]
Purification in Ovis aries: mitochondrial isozyme, 57.3fold [Orlacchio 1979]; cytosolic isozyme [Campos-Cavieres 1973]

Protein in Methanothermobacter thermautotrophicus: strains FTF-INRA, DSM 3012; DSM 6457 [Tanaka 1992]; studied in [Tanaka 1990]
Natural substrates and products in Methanothermobacter thermautotrophicus: L-aspartate + 2-oxoglutarate -> oxaloacetate + L-glutamate [Tanaka 1992, Tanaka 1990]
Substrates and products in Methanothermobacter thermautotrophicus: L-cysteine + 2-oxoglutarate -> 3-mercaptopyruvate + L-glutamate [Tanaka 1992]; L-glutamate + 2-oxoglutarate -> 2-oxoglutarate + L-glutamate [Tanaka 1992]; L-aspartate + 2-oxoglutarate -> oxaloacetate + L-glutamate (25.2% of the activity with glutamate) [Tanaka 1990]; L-cysteine sulfinic acid + 2-oxoglutarate -> 2-oxo-3-sulfinopropionic acid + L-glutamate [Tanaka 1990]; L-glutamate + 2-oxoglutarate -> 2-oxoglutarate + L-glutamate (L-glutamate is best amino acid donor) [Tanaka 1990]; L-methionine + 2-oxoglutarate -> L-glutamate + 4-methylsulfanyl-2-oxobutyric acid (1.0% of the activity with glutamate) [Tanaka 1990]; substrate specificity [Tanaka 1990]
Inhibitors (-) in Methanothermobacter thermautotrophicus: 2-oxoglutarate (competitive to L-aspartate) [Tanaka 1990]; adipate (moderately) [Tanaka 1990]; fumarate (weak) [Tanaka 1990]; Glutarate (weak) [Tanaka 1990]; Maleate [Tanaka 1990]
Specific activity in Methanothermobacter thermautotrophicus: 21.8 µmol/min/mg (purified enzyme) [Tanaka 1992]; 8.44 µmol/min/mg (purified enzyme) [Tanaka 1990]
Subunits in Methanothermobacter thermautotrophicus: tetramer (4 * 43000, SDS-PAGE) [Tanaka 1992]; monomer (1 * 50000, SDS-PAGE) [Tanaka 1990]
Molecular weight in Methanothermobacter thermautotrophicus: 43000 Da (4 * 43000, SDS-PAGE) [Tanaka 1992]; 180000 Da (gel filtration) [Tanaka 1992]; 50000 Da (1 * 50000, SDS-PAGE) [Tanaka 1990]; 57000 Da (gel filtration, gradient PAGE) [Tanaka 1990]
pH optimum in Methanothermobacter thermautotrophicus: 8.5 [Tanaka 1992, Tanaka 1990]
pH range in Methanothermobacter thermautotrophicus: 7-11 [Tanaka 1990]
Temperature optimum in Methanothermobacter thermautotrophicus: 60 °C [Tanaka 1992, Tanaka 1990]; 70 °C (strain FTF-INRA) [Tanaka 1992]
Thermal stability in Methanothermobacter thermautotrophicus: 40 °C (pH 7.5, 1 h, gradual loss of activity above) [Tanaka 1992]; 70 °C (pH 7.5, 1 h, stable up to) [Tanaka 1992, Tanaka 1990]; 70 °C (pH 7.5, 1 h, enzyme loses 65% of activity) [Tanaka 1992]
Storage in Methanothermobacter thermautotrophicus: -20°C or 4°C, stable for at least 2 weeks [Tanaka 1990]

Protein in Megathyrsus maximus: 2 isozymes; Jacq. var. trichoglume Eyles [Numazawa 1989]; studied in [Schlueter 2019]
Natural substrates and products in Megathyrsus maximus: L-aspartate + 2-oxoglutarate -> oxaloacetate + L-glutamate [Numazawa 1989]; L-aspartate + 2-oxoglutarate <=> oxaloacetate + L-glutamate [Schlueter 2019]
Substrates and products in Megathyrsus maximus: L-aspartate + 2-oxoglutarate <=> oxaloacetate + L-glutamate [Numazawa 1989]
Cofactors in Megathyrsus maximus: pyridoxal 5'-phosphate [Schlueter 2019]
KM in Megathyrsus maximus: 0.049 mM for oxaloacetate (pH 8.0, 25°C) [Numazawa 1989]; 0.11 mM for 2-oxoglutarate (pH 8.3, 25°C) [Numazawa 1989]; 2.3 mM for L-aspartate (pH 8.3, 25°C) [Numazawa 1989]; 13 mM for L-glutamate (pH 8.0, 25°C) [Numazawa 1989]
Specific activity in Megathyrsus maximus: 165 µmol/min/mg (synthesis of aspartate) [Numazawa 1989]; 182 µmol/min/mg (forward reaction) [Numazawa 1989]
Localisation in Megathyrsus maximus: cytoplasm [Schlueter 2019]; mitochondrion [Schlueter 2019]; plastid [Schlueter 2019]
Source tissue in Megathyrsus maximus: leaf (mesophyll) [Numazawa 1989]; mesophyll [Numazawa 1989]; leaf [Schlueter 2019]
Subunits in Megathyrsus maximus: dimer (2 * 42000, SDS-PAGE) [Numazawa 1989]
Molecular weight in Megathyrsus maximus: 42000 Da (2 * 42000, SDS-PAGE) [Numazawa 1989]; 100000 Da (gel filtration) [Numazawa 1989]
pH optimum in Megathyrsus maximus: 8 (reverse reaction) [Numazawa 1989]; 8.3 (forward reaction) [Numazawa 1989]
pH range in Megathyrsus maximus: 6.5-8 (pH 6.5: 63% of activity maximum of oxaloacetate formation, 50% of activity maximum of aspartate formation, pH 8.0: activity maximum) [Numazawa 1989]
Storage in Megathyrsus maximus: -80°C, stable for at least 1 year [Numazawa 1989]
Purification in Megathyrsus maximus: 2 isozymes [Numazawa 1989]
Names used in Megathyrsus maximus: Asp AT [Schlueter 2019]; aspartate aminotransferase [Schlueter 2019]; aspartate AT [Schlueter 2019]

Protein in Chlamydomonas reinhardtii: studied in [Lain-Guelbenzu 1990]
Reaction and mechanism in Chlamydomonas reinhardtii: L-aspartate + 2-oxoglutarate = oxaloacetate + L-glutamate (bi bi ping pong reaction kinetic) [Lain-Guelbenzu 1990]
Natural substrates and products in Chlamydomonas reinhardtii: L-aspartate + 2-oxoglutarate -> oxaloacetate + L-glutamate [Lain-Guelbenzu 1990]
Substrates and products in Chlamydomonas reinhardtii: L-phenylalanine + 2-oxoglutarate -> 2-oxo-3-phenylpropionic acid + L-glutamate (low activity) [Lain-Guelbenzu 1990]; L-tyrosine + 2-oxoglutarate -> 3-(4-hydroxyphenyl)-2-oxopropionic acid + L-glutamate (low activity) [Lain-Guelbenzu 1990]; substrate specificity [Lain-Guelbenzu 1990]
Cofactors in Chlamydomonas reinhardtii: pyridoxal 5'-phosphate (2 mol of pyridoxal phosphate per mol of enzyme) [Lain-Guelbenzu 1990]; pyridoxal 5'-phosphate (a pyridoxal 5'-phosphate protein) [Lain-Guelbenzu 1990]
Inhibitors (-) in Chlamydomonas reinhardtii: CN- [Lain-Guelbenzu 1990]; L-ascorbate [Lain-Guelbenzu 1990]; Methylacetimidate (complete inhibition at 50 mM) [Lain-Guelbenzu 1990]; no substrate inhibition [Lain-Guelbenzu 1990]; p-hydroxymercuribenzoate [Lain-Guelbenzu 1990]; Thiosemicarbazide [Lain-Guelbenzu 1990]
KM in Chlamydomonas reinhardtii: 0.044 mM for oxaloacetate (pH 7.8, 25°C) [Lain-Guelbenzu 1990]; 0.55 mM for 2-oxoglutarate (pH 7.8, 25°C) [Lain-Guelbenzu 1990]; 2.53 mM for L-aspartate (pH 7.8, 25°C) [Lain-Guelbenzu 1990]; 3.88 mM for L-glutamate (pH 7.8, 25°C) [Lain-Guelbenzu 1990]
Specific activity in Chlamydomonas reinhardtii: 84 µmol/min/mg (purified enzyme) [Lain-Guelbenzu 1990]
Subunits in Chlamydomonas reinhardtii: dimer (2 * 65000, SDS-PAGE) [Lain-Guelbenzu 1990]
Molecular weight in Chlamydomonas reinhardtii: 65000 Da (2 * 65000, SDS-PAGE) [Lain-Guelbenzu 1990]; 138000 Da (gel filtration) [Lain-Guelbenzu 1990]
pH optimum in Chlamydomonas reinhardtii: 7.8 [Lain-Guelbenzu 1990]
Temperature optimum in Chlamydomonas reinhardtii: 37 °C [Lain-Guelbenzu 1990]
Thermal stability in Chlamydomonas reinhardtii: 60 °C (5 min, more than 90% loss of activity) [Lain-Guelbenzu 1990]
Stability in Chlamydomonas reinhardtii: 2-oxoglutarate does not protect against heat inactivation [Lain-Guelbenzu 1990]; addition of glycerol, DTT and pyridoxal 5'-phosphate to buffers, required for stabilization during purification [Lain-Guelbenzu 1990]; aspartate, 10 mM, or pyridoxal 5'-phosphate, 0.2 mM protects against heat inactivation [Lain-Guelbenzu 1990]
Purification in Chlamydomonas reinhardtii: 400fold [Lain-Guelbenzu 1990]

Protein in Mus musculus: studied in [Kato 1996, Petlevski 2006, Guidetti 2007, Fernandez-Real 2010, Katayama 2011, Wang 2018]
Natural substrates and products in Mus musculus: L-aspartate + 2-oxoglutarate -> oxaloacetate + L-glutamate [Kato 1996, Wang 2018]
Substrates and products in Mus musculus: L-aspartate + 2-oxoglutarate -> oxaloacetate + L-glutamate [Guidetti 2007, Fernandez-Real 2010]; L-kynurenine + ? -> kynurenic acid + ? [Guidetti 2007]
Cofactors in Mus musculus: pyridoxal 5'-phosphate (a pyridoxal 5'-phosphate protein) [Kato 1996]
Inhibitors (-) in Mus musculus: 2-oxoglutaconate (injection into mice leads to inhibition of the kidney enzyme) [Kato 1996]; acarbose causes no changes in the specific and total activities of AST [Petlevski 2006]; aminooxyacetic acid hemihydrochloride (inhibitor of C-S lyase, reduces renal injuries due to cisplatin in rats. On day 5 following a bolus cisplatin injection, in vivo nephrotoxic potentials are in the decreasing order of species rats > mice, rabbits, based on body surface. The levels of renal Pt residue at the nephrotoxic dose are in order of rabbits > rats > mice. The activity of endogenous basal mitochondrial aspartate aminotransferase, one of the C-S lyases, in the renal cortex of naive animals is rats > mice, rabbits. Expression of mitochondrial C-S lyase in the kidney is observed at approximately 37 kDa in all five species used. In in vitro studies, the cytotoxicity of cisplatin is dependent on the expression level of C-S lyase mRNA in the respective renal cells) [Katayama 2011]
Specific activity in Mus musculus: 889 units/g protein [Petlevski 2006]
Function in Mus musculus: malfunction (decreased enzyme activity induces calpain activation by increasing the cytosolic Ca2+ concentrations of BV2 microglia, resulting in mitochondrial depolarization and cell death) [Wang 2018]
Expression in Mus musculus: down-regulated (circulating osteocalcin concentration is negatively associated with aspartate transaminase levels) [Fernandez-Real 2010]
Localisation in Mus musculus: mitochondrion [Guidetti 2007]; cytosol [Wang 2018]
Source tissue in Mus musculus: kidney [Kato 1996]; liver [Petlevski 2006]; brain [Guidetti 2007]; serum [Fernandez-Real 2010]; BV-2 cell [Wang 2018]; microglia [Wang 2018]
pH optimum in Mus musculus: 8 [Guidetti 2007]
Purification in Mus musculus: DEAE-Sepharose column chromatography and Phenyl-Sepharose column chromatography [Guidetti 2007]
Application in Mus musculus: medicine (the inhibitor of C-S lyase, aminooxyacetic acid hemihydrochloride, reduces renal injuries due to cisplatin in rats. On day 5 following a bolus cisplatin injection, in vivo nephrotoxic potentials are in the decreasing order of species rats > mice, rabbits, based on body surface. The levels of renal Pt residue at the nephrotoxic dose are in order of rabbits > rats > mice. The activity of endogenous basal mitochondrial aspartate aminotransferase, one of the C-S lyases, in the renal cortex of naive animals is rats > mice, rabbits. Expression of mitochondrial C-S lyase in the kidney is observed at approximately 37 kDa in all five species used. In in vitro studies, the cytotoxicity of cisplatin is dependent on the expression level of C-S lyase mRNA in the respective renal cells) [Katayama 2011]
Names used in Mus musculus: aspartate aminotransferase [Petlevski 2006, Guidetti 2007, Wang 2018]; AST [Petlevski 2006, Fernandez-Real 2010, Katayama 2011]; AAT [Guidetti 2007]; mitAAT [Guidetti 2007]; C-S lyase [Katayama 2011]; GOT [Katayama 2011]; cAST [Wang 2018]

Protein in Pinus pinaster: AAT (Q5F4K8) [de la Torre 2006]; prokaryotic-type isoform [de la Torre 2007]
Substrates and products in Pinus pinaster: L-aspartate + 2-oxoglutarate -> oxaloacetate + L-glutamate [de la Torre 2006, de la Torre 2007]; no enzyme activity is detectable in the presence of glutamine, asparagine, alanine, histidine, leucine, methionine, lysine, arginine, tryptophan, tyrosine, phenylalanine or kynureine [de la Torre 2006]
Cofactors in Pinus pinaster: pyridoxal 5'-phosphate (essential) [de la Torre 2006]; pyridoxal 5'-phosphate [de la Torre 2007]
Specific activity in Pinus pinaster: 0.186 µmol/min/mg [de la Torre 2006]; 16.87 µmol/min/mg (in 50 mM Tris-HCl pH 7.8) [de la Torre 2007]
Localisation in Pinus pinaster: plastid [de la Torre 2006]
Source tissue in Pinus pinaster: cotyledon [de la Torre 2006, de la Torre 2007]; hypocotyl [de la Torre 2006]; root [de la Torre 2006, de la Torre 2007]; stem [de la Torre 2007]
Molecular weight in Pinus pinaster: 52800 Da (calculated from amino acid sequence) [de la Torre 2006]; 53000 Da (SDS-PAGE) [de la Torre 2006]; 120000 Da (gel filtration) [de la Torre 2006]
Temperature optimum in Pinus pinaster: 50-60 °C (highest catalytic activity) [de la Torre 2007]
Temperature range in Pinus pinaster: 50-60 °C [de la Torre 2007]
pI in Pinus pinaster: 7.5 (calculated from amino acid sequence) [de la Torre 2006]
Thermal stability in Pinus pinaster: presence of pyridoxal 5'-phosphate significantly increases the thermostability [de la Torre 2007]; 70 °C (moderately thermostable, retaining about 50% of its activity after incubation at 70°C for 5-10 min) [de la Torre 2007]; 70 °C (5-10 min, 50% residual activity) [de la Torre 2007]
Cloning in Pinus pinaster: expressed in Escherichia coli [de la Torre 2006, de la Torre 2007]; expression in Escherichia coli [de la Torre 2007]
Purification in Pinus pinaster: His-tag affinity chromatography and gel filtration [de la Torre 2006]; Ni-NTA affinity chromatography and DEAE Sephacel column chromatography [de la Torre 2007]; recombinant protein, rapid protocol for purification [de la Torre 2007]
Names used in Pinus pinaster: AAT [de la Torre 2006, de la Torre 2007]; aspartate aminotransferase [de la Torre 2006, de la Torre 2007]

Protein in Oryctolagus cuniculus: cytosolic and mitochondrial isozyme [Kuramitsu 1985]; studied in [Katayama 2011]
Reaction and mechanism in Oryctolagus cuniculus: L-aspartate + 2-oxoglutarate = oxaloacetate + L-glutamate (bi bi ping pong reaction kinetic) [Kuramitsu 1985]
Natural substrates and products in Oryctolagus cuniculus: L-aspartate + 2-oxoglutarate -> oxaloacetate + L-glutamate [Kuramitsu 1985]
Inhibitors (-) in Oryctolagus cuniculus: aminooxyacetic acid hemihydrochloride (inhibitor of C-S lyase, reduces renal injuries due to cisplatin in rats. On day 5 following a bolus cisplatin injection, in vivo nephrotoxic potentials are in the decreasing order of species rats > mice, rabbits, based on body surface. The levels of renal Pt residue at the nephrotoxic dose are in order of rabbits > rats > mice. The activity of endogenous basal mitochondrial aspartate aminotransferase, one of the C-S lyases, in the renal cortex of naive animals is rats > mice, rabbits. Expression of mitochondrial C-S lyase in the kidney is observed at approximately 37 kDa in all five species used. In in vitro studies, the cytotoxicity of cisplatin is dependent on the expression level of C-S lyase mRNA in the respective renal cells) [Katayama 2011]
KM in Oryctolagus cuniculus: 0.3 mM for 2-oxoglutarate (cytosolic isozyme, pH 8.0, 37°C) [Kuramitsu 1985]; 1.9 mM for L-aspartate (mitochondrial isozyme, pH 8.0, 37°C) [Kuramitsu 1985]; 3.9 mM for L-aspartate (cytosolic isozyme, pH 8.0, 37°C) [Kuramitsu 1985]; 6.9 mM for 2-oxoglutarate (mitochondrial isozyme, pH 8.0, 37°C) [Kuramitsu 1985]
Specific activity in Oryctolagus cuniculus: 231 µmol/min/mg (purified mitochondrial isozyme) [Kuramitsu 1985]; 443 µmol/min/mg (purified cytosolic isozyme) [Kuramitsu 1985]
Localisation in Oryctolagus cuniculus: cytosol (cytosolic isoenzyme) [Kuramitsu 1985]; mitochondrion (mitochondrial isoenzyme) [Kuramitsu 1985]
Source tissue in Oryctolagus cuniculus: liver [Kuramitsu 1985]
Subunits in Oryctolagus cuniculus: dimer (2 * 46300, cytosolic isozyme) [Kuramitsu 1985]; dimer (2 * 45400, mitochondrial isozyme, SDS-PAGE) [Kuramitsu 1985]
Molecular weight in Oryctolagus cuniculus: 45400 Da (2 * 45400, mitochondrial isozyme, SDS-PAGE) [Kuramitsu 1985]; 46300 Da (2 * 46300, cytosolic isozyme) [Kuramitsu 1985]; 91000 Da (mitochondrial isozyme, sedimentation equilibrium analysis) [Kuramitsu 1985]; 94000 Da (cytosolic isozyme, sedimentation equilibrium analysis) [Kuramitsu 1985]
pH optimum in Oryctolagus cuniculus: 8 (assay at) [Kuramitsu 1985]
Temperature optimum in Oryctolagus cuniculus: 37 °C (assay at) [Kuramitsu 1985]
Purification in Oryctolagus cuniculus: mitochondrial and cytosolic isozymes [Kuramitsu 1985]
Application in Oryctolagus cuniculus: medicine (the inhibitor of C-S lyase, aminooxyacetic acid hemihydrochloride, reduces renal injuries due to cisplatin in rats. On day 5 following a bolus cisplatin injection, in vivo nephrotoxic potentials are in the decreasing order of species rats > mice, rabbits, based on body surface. The levels of renal Pt residue at the nephrotoxic dose are in order of rabbits > rats > mice. The activity of endogenous basal mitochondrial aspartate aminotransferase, one of the C-S lyases, in the renal cortex of naive animals is rats > mice, rabbits. Expression of mitochondrial C-S lyase in the kidney is observed at approximately 37 kDa in all five species used. In in vitro studies, the cytotoxicity of cisplatin is dependent on the expression level of C-S lyase mRNA in the respective renal cells) [Katayama 2011]
Names used in Oryctolagus cuniculus: AST [Katayama 2011]; C-S lyase [Katayama 2011]; GOT [Katayama 2011]

Protein in Plasmodium falciparum: studied in [Jain 2010]; O96142 [Wrenger 2011]
Substrates and products in Plasmodium falciparum: L-asparagine + 2-oxoglutarate -> 4-amino-2,4-dioxobutanoate + L-glutamate (specific activity: 0.14 micromol/min/mg) [Wrenger 2011]; L-aspartate + 2-oxoglutarate -> oxaloacetate + L-glutamate (specific activity: 2.67 micromol/min/mg) [Wrenger 2011]; L-phenylalanine + 2-oxoglutarate -> 2-oxo-3-phenylpropanoate + L-glutamate (specific activity: 0.28 micromol/min/mg) [Wrenger 2011]; L-tryptophan + 2-oxoglutarate -> 3-(1H-indol-3-yl)-2-oxopropanoate + L-glutamate (specific activity: 0.16 micromol/min/mg) [Wrenger 2011]; L-tyrosine + 2-oxoglutarate -> 3-(4-hydroxyphenyl)-2-oxopropanoate + L-glutamate (specific activity: 0.24 micromol/min/mg) [Wrenger 2011]
Cofactors in Plasmodium falciparum: pyridoxal 5'-phosphate [Jain 2010, Wrenger 2011]
Inhibitors (-) in Plasmodium falciparum: hydroxylamine (inhibition of PfAspAT abolishes all glutamate oxaloacetate transamination activity in the cytoplasm of cultured parasites, demonstrating that no other enzyme within the cytoplasm can complement PfAspAT activity) [Wrenger 2011]
IC50 in Plasmodium falciparum: 0.069 mM for hydroxylamine (pH 8, 37°C) [Wrenger 2011]
Specific activity in Plasmodium falciparum: 0.14 µmol/min/mg (substrates: L-asparagine + 2-oxoglutarate, pH 8, 37°C) [Wrenger 2011]; 0.16 µmol/min/mg (substrates: L-tryptophan + 2-oxoglutarate, pH 8, 37°C) [Wrenger 2011]; 0.24 µmol/min/mg (substrates: L-tyrosine + 2-oxoglutarate, pH 8, 37°C) [Wrenger 2011]; 0.28 µmol/min/mg (substrates: L-phenylalanine + 2-oxoglutarate, pH 8, 37°C) [Wrenger 2011]; 2.67 µmol/min/mg (substrates: L-aspartate + 2-oxoglutarate, pH 8, 37°C) [Wrenger 2011]
Localisation in Plasmodium falciparum: cytoplasm [Wrenger 2011]
Variants in Plasmodium falciparum: DELTA1-13 (truncation of these noncatalytic residues reduces enzyme activity and a peptide containing these amino acids inhibits PfAspAT in vitro and in the lysate of cultured parasites) [Wrenger 2011]; DELTA1-7 (truncation of the first seven amino acids only minorly reduces enzymatic activity) [Wrenger 2011]
Subunits in Plasmodium falciparum: homodimer [Wrenger 2011]
pH optimum in Plasmodium falciparum: 8 (assay at) [Wrenger 2011]
Temperature optimum in Plasmodium falciparum: 37 °C (assay at) [Wrenger 2011]
Crystal structure in Plasmodium falciparum: crystalized to a maximum resolution of 2.8 A [Jain 2010]; the X-ray structure of the PfAspAT homodimer at a resolution of 2.8 A is reported. While the overall fold is similar to the currently available structures of other AspATs, the structure presented shows a significant divergence in the conformation of the N-terminal residues [Wrenger 2011]
Cloning in Plasmodium falciparum: expressed in Escherichia coli as a His-tagged fusion protein [Jain 2010]
Purification in Plasmodium falciparum: using Ni-NTA chromatography, anion-exchange chromatography and gel filtration [Jain 2010]
Names used in Plasmodium falciparum: PfAspAT [Jain 2010]; AspAT [Wrenger 2011]

References:
[Kuramitsu 1985] Kuramitsu, S.; Inoue, K.; Kondo, K.; Aki, K.; Kagamiyama, H. Aspartate aminotransferase isozymes from rabbit liver. Purification and properties (1985), J. Biochem., 97, 1337-1345.
[Numazawa 1989] Numazawa, T.; Yamada, S.; Hase, T.; Sugiyama, T. Aspartate aminotransferase from Panicum maximum Jacq. var. trichoglume Eyles, a C4 plant: purification, molecular properties, and preparation of antibody (1989), Arch. Biochem. Biophys., 270, 313-319.
[Orlacchio 1979] Orlacchio, A.; Campos-Cavieres, M.; Pashev, I.; Mun, E.A. Some kinetic and other properties of the isoenzymes of aspartate aminotransferase isolated from sheep liver (1979), Biochem. J., 177, 583-593.
[Tanaka 1992] Tanaka, T.; Yamamoto, S.; Taniguchi, M.; Hayashi, H.; Kuramitsu, S.; Kagamiyama, H.; Oi, S. Further studies on aspartate aminotransferase of thermophilic methanogens by analysis of general properties, bound cofactors, and subunit structures (1992), J. Biochem., 112, 811-815.
[Campos-Cavieres 1973] Campos-Cavieres, M.; Munn, E.A. Purification and some properties of cytoplasmic aspartate aminotransferase from sheep liver (1973), Biochem. J., 135, 683-693.
[Lain-Guelbenzu 1990] Lain-Guelbenzu, B.; Munoz-Blanco, J.; Cardenas, J. Purification and properties of L-aspartate aminotransferase of Chlamydomonas reinhardtii (1990), Eur. J. Biochem., 188, 529-533.
[Tanaka 1990] Tanaka, T.; Tokuda, T.; Tachibana, A.; Taniguchi, M.; Oi, S. Purification and some properties of aspartate aminotransferase of Methanobacterium thermoformicicum SF-4 (1990), Agric. Biol. Chem., 54, 625-631.
[Okamoto 1996] Okamoto, A.; Kato, R.; Masui, R.; Yamagishi, A.; Oshima, T.; Kuramitsu, S. An aspartate aminotransferase from an extremely thermophilic bacterium, Thermus thermophilus HB8 (1996), J. Biochem., 119, 135-144.
[Kato 1996] Kato, Y.; Asano, Y.; Makar, T.K.; Cooper, A.J. Irreversible inactivation of aspartate aminotransferase by 2-oxoglutaconic acid and its dimethyl ester (1996), J. Biochem., 120, 531-539.
[Nobe 1998] Nobe, Y.; Kawaguchi, S.; Ura, H.; Nakai, T.; Hirotsu, K.; Kato, R.; Kuramitsu, S. The novel substrate recognition mechanism utilized by aspartate aminotransferase of the extreme thermophile Thermus thermophilus HB8 (1998), J. Biol. Chem., 273, 29554-29564.
[Ktasura 2004] Ktasura, Y.; Shirouzu, M.; Yamaguchi, H.; Ishitani, R.; Nureki, O.; Kuramitsu, S.; Hayashi, H.; Yokoyama, S. Crystal structure of a putative aspartate aminotransferase belonging to subgroup IV (2004), Proteins Struct. Funct. Bioinform., 55, 487-492.
[Petlevski 2006] Petlevski, R.; Hadzija, M.; Bajalo, J.L.; Juretic, D. Effect of acarbose on alanine aminotransferase and aspartate aminotransferase activities in the liver of control and diabetic CBA mice (2006), Acta Pharm., 56, 87-93.
[Guidetti 2007] Guidetti, P.; Amori, L.; Sapko, M.T.; Okuno, E.; Schwarcz, R. Mitochondrial aspartate aminotransferase: a third kynurenate-producing enzyme in the mammalian brain (2007), J. Neurochem., 102, 103-111.
[de la Torre 2006] de la Torre, F.; De Santis, L.; Suarez, M.F.; Crespillo, R.; Canovas, F.M. Identification and functional analysis of a prokaryotic-type aspartate aminotransferase: implications for plant amino acid metabolism (2006), Plant J., 46, 414-425.
[de la Torre 2007] de la Torre, F.; Suarez, M.F.; Santis, L.; Canovas, F.M. The aspartate aminotransferase family in conifers: biochemical analysis of a prokaryotic-type enzyme from maritime pine (2007), Tree Physiol., 27, 1283-1291.
[Fernandez-Real 2010] Fernandez-Real, J.M.; Ortega, F.; Gomez-Ambrosi, J.; Salvador, J.; Fruehbeck, G.; Ricart, W. Circulating osteocalcin concentrations are associated with parameters of liver fat infiltration and increase in parallel to decreased liver enzymes after weight loss (2010), Osteoporos. Int., 21, 2101-2107.
[Katayama 2011] Katayama, R.; Nagata, S.; Iida, H.; Yamagishi, N.; Yamashita, T.; Furuhama, K. Possible role of cysteine-S-conjugate beta-lyase in species differences in cisplatin nephrotoxicity (2011), Food Chem. Toxicol., 49, 2053-2059.
[Jain 2010] Jain, R.; Jordanova, R.; Mueller, I.B.; Wrenger, C.; Groves, M.R. Purification, crystallization and preliminary X-ray analysis of the aspartate aminotransferase of Plasmodium falciparum (2010), Acta Crystallogr. Sect. F, 66, 409-412.
[Wu 2011] Wu, H.J.; Yang, Y.; Wang, S.; Qiao, J.Q.; Xia, Y.F.; Wang, Y.; Wang, W.D.; Gao, S.F.; Liu, J.; Xue, P.Q.; Gao, X.W. Cloning, expression and characterization of a new aspartate aminotransferase from Bacillus subtilis B3 (2011), FEBS J., 278, 1345-1357.
[Wrenger 2011] Wrenger, C.; Mueller, I.B.; Schifferdecker, A.J.; Jain, R.; Jordanova, R.; Groves, M.R. Specific inhibition of the aspartate aminotransferase of Plasmodium falciparum (2011), J. Mol. Biol., 405, 956-971.
[Wang 2018] Wang, C.; Chen, H.; Ying, W. Cytosolic aspartate aminotransferase mediates the mitochondrial membrane potential and cell survival by maintaining the calcium homeostasis of BV2 microglia (2018), NeuroReport, 29, 99-105 .
[Schlueter 2019] Schlueter, U.; Braeutigam, A.; Droz, J.M.; Schwender, J.; Weber, A.P.M. The role of alanine and aspartate aminotransferases in C4 photosynthesis (2019), Plant Biol., 21 Suppl 1, 64-76 .